Organism: Rhodopseudomonas palustris (strain BisA53)

Sub-pathway: N-acetyl-alpha-D-glucosamine 1-phosphate from alpha-D-glucosamine 6-phosphate (route II)
Step 2 of 2: Bifunctional protein GlmU, gene glmU (RPE_2785), UniProt Q07MW2, EC 2.7.7.23, 2.3.1.157
  alpha-D-glucosamine 1-phosphate + acetyl-CoA = N-acetyl-alpha-D-glucosamine 1-phosphate + CoA + H(+) [RHEA:13725]
  N-acetyl-alpha-D-glucosamine 1-phosphate + UTP + H(+) = UDP-N-acetyl-alpha-D-glucosamine + diphosphate [RHEA:13509]
  Cofactors: Mg(2+)
  Location: Cytoplasm
  Evidence for the pathway: by sequence model

Sub-pathway: UDP-N-acetyl-alpha-D-glucosamine from N-acetyl-alpha-D-glucosamine 1-phosphate
Step 1 of 1: Bifunctional protein GlmU, gene glmU (RPE_2785), UniProt Q07MW2, EC 2.7.7.23, 2.3.1.157
  alpha-D-glucosamine 1-phosphate + acetyl-CoA = N-acetyl-alpha-D-glucosamine 1-phosphate + CoA + H(+) [RHEA:13725]
  N-acetyl-alpha-D-glucosamine 1-phosphate + UTP + H(+) = UDP-N-acetyl-alpha-D-glucosamine + diphosphate [RHEA:13509]
  Cofactors: Mg(2+)
  Location: Cytoplasm
  Function: Catalyzes the last two sequential reactions in the de novo biosynthetic pathway for UDP-N-acetylglucosamine (UDP-GlcNAc). The C-terminal domain catalyzes the transfer of acetyl group from acetyl coenzyme A to glucosamine-1-phosphate (GlcN-1-P) to produce N-acetylglucosamine-1-phosphate (GlcNAc-1-P), which is converted into UDP-GlcNAc by the transfer of uridine 5-monophosphate (from uridine 5-triphosphate), a reaction catalyzed by the N-terminal domain.
  Evidence for the pathway: by sequence model

Pathway: UDP-N-acetyl-alpha-D-glucosamine biosynthesis (nucleotide-sugar biosynthesis) in Rhodopseudomonas palustris (strain BisA53).
